Ephrins
Organism: Homo sapiens
Source: ICELLNET, subfamily

Members (21):
- EFNA1, EFNA2, EFNA3, EFNA4, EFNA5, EFNB1, EFNB2, EFNB3, EPHA1, EPHA2, EPHA3, EPHA4, EPHA5, EPHA7, EPHA8, EPHB1, EPHB2, EPHB3, EPHB4, EPHB6, EPO